Possible Homo sapiens genes, matched automatically to the figure's text: APOE, TREM2, PLCG2
Possible Mus musculus genes, matched automatically to the figure's text: Apoe, Trem2, Plcg2

Caption: TREM2 regulates microglial cholesterol metabolism and participates in the response to myelin damage. The activation of the TREM2-DAP12 signaling pathway may promote microglial cholesterol efflux and reduces intracellular cholesterol to be stored as CE, possibly by activating PLCγ2. The effluent cholesterol might be carried by APOE-containing lipoproteins. Besides, TREM2 mediates the microglial response to myelin damage, leading to increased phagocytosis of myelin debris and thus may promote remyelination.
Paper: TREM2 in the pathogenesis of AD: a lipid metabolism regulator and potential metabolic therapeutic target. Rui-Yang Li, et al. Mol Neurodegener. 2022;17:40. PMC9166437, F1
Pathway figure: TREM2 in the pathogenesis of AD: a lipid metabolism regulator and potential metabolic therapeutic target
